3-Hydroxy-1-indanone (cpd04855) in ModelSEED biochemistry

formula C9H8O2, charge 0, mass 148.0; SMILES O=C1CC(O)c2ccccc21; InChIKey UOBZGMJWBBQSLX-UHFFFAOYSA-N

KEGG C07720; MetaCyc 3H1INDANONE

Formed in:
- 2 NADH + O2 + 2 Indanone => 2 NAD + 2 H+ + 2 3-Hydroxy-1-indanone (rxn03731, EC 1.14.12.-)
- 2 NADPH + O2 + 2 Indanone => 2 NADP + 2 H+ + 2 3-Hydroxy-1-indanone (rxn03733, EC 1.14.12.-)